Reaction: Phosphatidylethanolamine(16:0/18:1(9Z)) (MNXM1093848) + CMP (MNXM1103302) = CDP-ethanolamine (MNXM1103456) + 1,2-Diacyl-sn-glycerol (1-hexadecanoyl,2-(9Z)-octadecenoyl, 16:0/18:1(9Z)) (MNXM145574)
Not balanced or not checked.
Compounds:
- Phosphatidylethanolamine(16:0/18:1(9Z)) (MNXM1093848; biggM:pe1601819Z)
- CMP (MNXM1103302; chebi:60377), C9H12N3O8P, charge -2, SMILES NC1=NC(=O)N([C@@H]2O[C@H](COP(=O)([O-])[O-])[C@@H](O)[C@H]2O)C=C1
- CDP-ethanolamine (MNXM1103456; chebi:57876), C11H19N4O11P2, charge -1, SMILES NC1=NC(=O)N([C@@H]2O[C@H](COP(=O)([O-])OP(=O)([O-])OCC[NH3+])[C@@H](O)[C@H]2O)C=C1
- 1,2-Diacyl-sn-glycerol (1-hexadecanoyl,2-(9Z)-octadecenoyl, 16:0/18:1(9Z)) (MNXM145574; biggM:12dgr1601819Z)

The same reaction in each source database:
- BiGG: CMP C9H12N3O8P + H+ + Phosphatidylethanolamine(16:0/18:1(9Z)) = CDPethanolamine C11H19N4O11P2 + 1,2-Diacyl-sn-glycerol (1-hexadecanoyl,2-(9Z)-octadecenoyl, 16:0/18:1(9Z))

Names: CDP-ethanolamine: diacylglycerol ethanolamine phosphotransferase (16:0/18:1(9Z))

Source identifiers: BiGG ETHAPT_PALM_OLE_c
MetaNetX MNXR156272
